LARP6: innate immunity interactions
Curated in InnateDB. Organism: Homo sapiens.

APP interacts with LARP6 (physical association). protein array, PMID 21832049